Pathway figure: Kyoto Encyclopedia of Genes and Genomes (KEGG) pathway analysis of T cell receptor signaling pathway in asthma
Paper: Analysis of lncRNA Expression in Patients With Eosinophilic and Neutrophilic Asthma Focusing on LNC_000127. Yujin Zhu, et al. Front Genet. 2019;10:141. PMC6433975, Figure 2
Automatic matches of the figure's words to Homo sapiens gene names (unchecked): CTLA4, CD48, LCK, CBL, FYN, LAT, ITK, GRB2, BCL10, DAO, CDK4
